Organism: Homo sapiens
EC: 2.5.1.91
Specific function: Supplies decaprenyl diphosphate, the precursor for the side chain of the isoprenoid quinones ubiquinone-10.

## Associated metabolites
Farnesyl pyrophosphate; Isopentenyl pyrophosphate; Pyrophosphate; all-trans-Decaprenyl diphosphate

## Pathways
Terpenoid backbone biosynthesis (map00900); ubiquinone biosynthesis

## Gene Ontology
Biological process: ubiquinone biosynthetic process; isoprenoid biosynthetic process; protein heterotetramerization
Cellular component: mitochondrion
Molecular function: protein heterodimerization activity; trans-hexaprenyltranstransferase activity; trans-octaprenyltranstransferase activity; metal ion binding

Protein: Decaprenyl-diphosphate synthase subunit 1 (gene PDSS1, UniProt Q5T2R2, HMDBP11718, locus 10p12.1); also called All-trans-decaprenyl-diphosphate synthase subunit 1, Decaprenyl pyrophosphate synthase subunit 1, Trans-prenyltransferase 1, TPT 1